Tellurium
Rattus norvegicus, Comparative Toxicogenomics Database, MeSH D013691

Tellurium results in decreased activity of protein:
- Casp1, Casp3, Casp8 (PMID 18571097)
